Escherichia_coli_MG1655_HMOs (BioModels MODEL2405300001): Isoquinoline alkaloid biosynthesis
Organism: Escherichia coli
2 reactions and 5 genes.
The model assigns no subsystems; reactions are grouped by the KEGG pathway of their KEGG reaction, so a group may be only a fragment of its pathway.

1. 4-(2-Aminoethyl)-1,2-benzenediol:oxygen oxidoreductase(deaminating)(flavin-containing) (42A12BOOXpp), EC 1.4.3.21, 1.4.3.4, 1.4.9.2, 1.4.99.4
   Dopamine + H2O + O2 => 3,4-Dihydroxyphenylacetaldehyde + Hydrogen peroxide + Ammonium  (periplasm)
   Genes: NP_415904.3

2. Tyrosine transaminase (TYRTA), EC 2.6.1.1, 2.6.1.5, 2.6.1.57, 2.6.1.9
   2-Oxoglutarate + L-Tyrosine <=> 3-(4-Hydroxyphenyl)pyruvate + L-Glutamate  (cytosol)
   Genes: NP_415133.1 or NP_415448.1 or NP_418478.1 or YP_026247.1